Summary of endogenous pathways of AHR ligand synthesis
Indole and Tryptophan Metabolism: Endogenous and Dietary Routes to Ah Receptor Activation. Troy D. Hubbard, et al. Drug Metab Dispos. 2015 Oct;43(10):1522-1535. PMC4576673, F5

Summary of endogenous pathways of AHR ligand synthesis. (1) Microbial production of indole, (2) microbial/host indole metabolism to generate AHR ligands, (3) tryptophan UV photo-oxidation to form 6-formylindolo[3,2-b]carbazole (FICZ), (4) endogenous tryptophan metabolism via the kynurenine pathway, and (5) diet-derived ligand synthesis are all pathways of AHR ligand synthesis that mediate (6) AHR activation and transcription of target genes interleukin-6 (IL6), cytochrome P450 1A1 (CYP1A1), vascular endothelial growth factor A (VEGFA), prostaglandin G/H synthase 2 (PTGS2), interleukin-22 (IL22), and cytochrome P450 1B1 (CYP1B1).

Possible Homo sapiens genes, matched automatically to the figure's text: AHR, IL6, VEGFA, PTGS2, IL22
